Regulation of TNFR1 signaling (part 2 of 4)

Organism: Homo sapiens
Source: Reactome R-HSA-5357905; GO: regulation of tumor necrosis factor-mediated signaling pathway (GO:0010803)

Parent pathway: TNF signaling

Steps, following the curated links (steps without a link are placed after those that make their inputs), 41 in all:

13. MIB2 binds CYLD
Mind bomb 1 (MIB1) and MIB2 belong to RING-type E3 ubiquitin (Ub) ligases. Both MIB1 and MIB2 are known to regulate NOTCH signaling through targeting the NOTCH ligands Delta and Jagged for ubiquitination and internalization (reviewed in Dutta D et al 2022). MIB1 and MIB2 have been also implicated in regulation of NF-kappa-B-mediated inflammatory responses, interferon induction and cell death (Zhang L & Gallagher PJ 2009; Stempin CC et al. 2011; Li S et al 2011; Ye JC et al. 2014; Feltham R et al. 2018; Uematsu A et al. 2019). MIB2 has been implicated in regulation of the tumor necrosis factor alpha (TNFα)-induced pathway. Ligation of TNFα to TNF receptor 1 (TNFR1) induces the sequential formation of several signaling complexes to promote either cell survival (complex I) or cell death (complex II) (Micheau O and Tschopp J 2003; Walczak H 2011; Yuan J et al. 2019). The assembly of these complexes is tightly regulated by proteolysis, ubiquitination and phosphorylation of receptor-interacting serine/threonine protein kinase 1 (RIPK1) and other components of the TNFα signaling pathway (reviewed in Yuan J et al. 2019; Varfolomeev E & Vucic D 2022). RIPK1 functions as a key regulator of both cell survival and cell death (reviewed in Ju E et al. 2022). Enzymatically inactive polyUb-bound RIPK1 serves as a scaffold in the membrane-bound TNFR1 signaling complex (complex I) contributing to activation of mitogen-activated protein kinase (MAPK) and NF-kappa-B signaling pathways, which regulate expression of pro-survival and inflammatory genes. Deubiquitination of RIPK1 negatively regulates TNFα-induced pro-survival responses while promoting RIPK1-mediated cell death (reviewed in Ju E et al. 2022). Several deubiquitinating peptidases regulate cytotoxic potential of RIPK1 downstream of TNFR1, including Ub carboxyl-terminal hydrolase CYLD, which is capable of cleaving K63-linked and Met1-linked polyUb chains. The E3 Ub ligase activity of MIB2 controls the TNFα:TNFR1 pathway by targeting both RIPK1 and CYLD (Feltham R et al. 2018; Uematsu A et al. 2019). MIB2 directly binds and conjugates different types of polyUb chains to RIPK1 within the TNFR1 signaling complex I (Feltham R et al. 2018). MIB2-mediated ubiquitination of RIPK1 inhibits TNFα-induced cell death (Feltham R et al. 2018). Direct interaction of MIB2 with CYLD was detected by glutathione S-transferase (GST) pull down assay coupled with mass spectrometry analysis using GST-CYLD fusion protein as a bait in TNFα-stimulated human embryonic kidney 293T (HEK293T) cells (Rajan N et al. 2014). Co-immunoprecipitation (Co-IP) assay identified CYLD:MIB2 interaction upon co-expression of tagged proteins in HEK293T cells (Uematsu A et al. 2019). Co-IP also detected interaction between endogenous CYLD and MIB2 in HEK293T cells (Rajan N et al. 2014; Uematsu A et al. 2019). Immunofluorescence assay revealed that both CYLD and MIB2 were co-localized in the cytoplasm of HeLa cells (Uematsu A et al. 2019). Mutagenesis studies showed that the third cytoskeleton-associated protein glycine-rich (CAP-Gly) domain of CYLD and the ankyrin repeat region of MIB2 are necessary and sufficient for CYLD:MIB2 interaction (Uematsu A et al. 2019). MIB2-mediated K48-linked ubiquitination of CYLD targets CYLD for proteasomal degradation thus preventing CYLD-mediated deubiquitination of RIPK1 and RIPK1-dependent cell death (Uematsu A et al. 2019). These data suggest that the E3 ligase activity of MIB2 suppresses the TNF-induced cell death by attaching polyUb chains to CYLD (Uematsu A et al. 2019)
This Reactome event describes binding of MIB2 to CYLD in the cytosol. Both MIB2 and CYLD are recruited to the membrane-bound TNFR1 complex, suggesting that their interaction may also occur within the complex I (not shown here).
CYLD + MIB2 + Ub:UBE2D2 -> MIB2:CYLD:UBE2D2
Takes place in: cytosol
Where:
  Ub:UBE2D2 = complex of Ub-C85-UBE2D2, ubiquitin
  Ub-C85-UBE2D2: with S-(glycyl)-L-cysteine (Cys-Gly) at 85
  ubiquitin = any of RPS27A(1-76), UBA52(1-76), UBB(1-76), UBB(77-152), UBB(153-228), UBC(1-76), UBC(77-152), UBC(153-228), UBC(229-304), UBC(305-380), UBC(381-456), UBC(457-532), UBC(533-608), UBC(609-684)
  MIB2:CYLD:UBE2D2 = complex of CYLD, MIB2, Ub:UBE2D2
Evidence (PubMed): 22017428, 21896478, 35522161, 12887920, 36171264, 29642005, 30467385, 25565632, 31366726, 21903422, 25142606, 33644958, 19710364
Leads to: step 14

14. MIB2 ubiquitinates CYLD at K338, K530
The E3 ubiquitin (Ub) ligase activity of mind bomb 2 (MIB2) protein controls the tumor necrosis factor alpha (TNFα)-induced pathway by targeting several downstream components including receptor-interacting serine/threonine protein kinase 1 (RIPK1), Ub carboxyl-terminal hydrolase CYLD and FLICE-like inhibitory protein long (FLIP(L) encoded by the CFLAR gene) (Feltham R et al. 2018; Uematsu A et al. 2019; Nakabayashi O et al. 2021). RIPK1 functions as a key regulator of both cell survival and cell death (reviewed in Ju E et al. 2022). Enzymatically inactive polyUb-bound RIPK1 serves as a scaffold in the membrane-bound TNFR1 signaling complex (complex I) contributing to activation of mitogen-activated protein kinase (MAPK) and NF-kappa-B signaling pathways, which regulate expression of pro-survival and inflammatory genes. Deubiquitination of RIPK1 negatively regulates TNFα-induced pro-survival responses while promoting RIPK1-mediated cell death (reviewed in Ju E et al. 2022). As a deubiquitinating enzyme, CYLD removes K63-linked and Met1-linked polyUb chains from RIPK1 and other substrates downstream of TNFR1, thus enhancing cytotoxic potential of RIPK1 (Uematsu A et al. 2019). Upon co-expression of tagged CYLD and MIB2 in human embryonic kidney 293T (HEK293T) cells, MIB2 directly binds to and catalyzes K48-linked polyubiquitination of CYLD thus targeting CYLD for proteasomal degradation (Rajan N et al. 2014; Uematsu A et al. 2019). Immunoaffinity purification using antibodies that detect ubiquitin remnant motif (K-Epsilon-GG) on modified Lys residues coupled with quantitative mass spectrometry analysis revealed that MIB2 ubiquitinates CYLD at K338 and K530 upon co-expression in HEK293T cells. Mutagenesis analysis confirmed that MIB2-dependent ubiquitination of CYLD occurs at K338 and K530 (Uematsu A et al. 2019). MIB2-mediated degradation of CYLD is thought to prevent CYLD-mediated deubiquitination of RIPK1 suppressing RIPK1-dependent cell death (Uematsu A et al. 2019). Ub-conjugating Enzyme E2D 2 (UBE2D2) facilitated MIB2-mediated ubiquitination of CYLD in in vitro assay. Besides CYLD, MIB2 directly binds and ubiquitinates RIPK1 within the TNFα:TNFR1 signaling complex I inhibiting TNFα-induced cell death (Feltham R et al. 2018). These data suggest that the E3 ligase activity of MIB2 suppresses the TNF-induced cell death by attaching K48-linked polyUb chains to CYLD (Feltham R et al. 2018; Uematsu A et al. 2019; Nakabayashi O et al. 2021)
This Reactome event describes MIB2-mediated K48-linked ubiquitination of CYLD in the presence of UBE2D2.
MIB2:CYLD:UBE2D2 -> K48polyUb-K338, K530-CYLD + Ub-C85-UBE2D1 + MIB2
Takes place in: cytosol
Catalyst: MIB2:CYLD:UBE2D2, ubiquitin-protein transferase activity (active unit: MIB2) (EC 6.3.2.19)
Where:
  K48polyUb-K338, K530-CYLD: with ubiquitinylated lysine at 338, ubiquitinylated lysine at 530
  Ub-C85-UBE2D1: with S-(glycyl)-L-cysteine (Cys-Gly) at 85
Evidence (PubMed): 25565632, 36171264, 31366726, 33469115, 29642005

15. TNF-α:TNFR1:TRADD:RIPK1:TRAF2 recruits MIB2
Ligation of TNF-α to TNF receptor 1 (TNFR1) results in the sequential formation of several signaling complexes (Walczak H 2011). The rapidly forming complex-I (TNFR1 signaling complex) is assembled at the receptor’s cytoplasmic tail and consists of TNFR1, TRADD (TNFR1-associated death domain), TRAF2 (TNF receptor associated factor-2), RIPK1 (receptor-interacting serine/threonine protein kinase 1), and E3 ubiquitin (Ub) ligases BIRC2, BIRC3 (cIAP1/2, cellular inhibitor of apoptosis) and LUBAC (linear ubiquitin chain assembly complex) (Micheau O and Tschopp J 2003; Yuan J et al. 2019). Within this complex, RIPK1 and other proteins are rapidly conjugated with Ub chains by various E3 ligases. The ubiquitination status of RIPK1 determines cell fate downstream of the TNFR1 signaling complex. The conjugation of K63-linked Ub chains by BIRC2/3 or Met1-linked Ub chains by LUBAC, have been shown to promote RIPK1-dependent pro-survival NF-kappa-B signaling while inhibiting RIPK1-mediated apoptosis and necroptosis (Micheau O and Tschopp J 2003; Yuan J et al. 2019). Deubiquitinating enzymes, such as Ub carboxyl-terminal hydrolase CYLD, remove Ub chains from RIPK1 leading to the formation of the cytosolic complex IIa, TRADD:TRAF2:RIPK1:FADD:caspase-8 (CASP8), which activates apoptosis. In addition, RIPK1 also interacts with RIPK3 and MLKL to form the cytosolic complex IIb, which activates necroptosis (Micheau O and Tschopp J 2003; Yuan J et al. 2019). In these cell death-inducing complexes, RIPK1 activity is also regulated by ubiquitination (Amin P et al. 2018; de Almagro M et al. 2015). Besides, a RING-type E3 Ub ligase mind bomb-2 (MIB2) is also recruited to the TNFR1 signaling complex-I, where it conjugates inhibitory Ub chains to RIPK1 (Feltham R et al. 2018; Nakabayashi O et al. 2021). Studies in TNF-α-stimulated epithelial cells including human breast carcinoma MDA-MB-231, fibrosarcoma HT1080, and renal adenocarcinoma 786-0 cell lines showed that endogenous MIB2 is recruited to the TNFR1 complex in a time-dependent manner, peaking at 15 min (Feltham R et al 2018). Similar results were obtained in HeLa cells (Nakabayashi O et al. 2021). Endogenous MIB2 co-immunoprecipitated with ubiquitylated RIPK1 and other components of complex-I such as TRADD, TNFR1, and SHARPIN in TNF-treated MDA-MB-231 and 786-0 cells (Feltham R et al. 2018). RIPK1 is thought to mediate the recruitment of MIB2 to the TNFR1 complex (Feltham R et al. 2018). Co-immunoprecipitation analysis showed interaction between MIB2 and RIPK1 upon co-expression of tagged proteins in human embryonic kidney 293T (HEK293T) cells (Feltham R et al. 2018). In vitro-synthesized MIB2 co-purified RIPK1 from cellular extract of MDA-MB-231 cells upon TNF/Smac mimetic-164/zVAD-fm-induced cell death. Mutagenesis studies using overexpressed proteins revealed that the N-terminal MZM region of MIB2, which contains two Mib-HERC2 domains and a ZZ-type zinc finger motif (ZZ domain), interacted with the linker region of RIPK1 in HEK293T cells (Feltham R et al. 2018). Further, mutant MIB2 carrying mutation of the coordinating Cys residue of the ZZ domain within the MZM region did not interact with RIPK1 (Feltham R et al. 2018). When compared to wild-type (wt) MIB2, mutant MIB2 lacking the functional ZZ domain required for RIPK1 binding, failed to suppress TNF-induced CASP8 activation and cell death in MIB2-deficient MDA-MB-231 cells reconstituted with either wt MIB2 or mutant MIB2 (Feltham R et al. 2018). Structural and biochemical studies of MIB1, a paralogue of MIB2, further support the essential role of the MZM region in a substrate recognition (McMillan BJ et al. 2015; Guo B et al. 2016). MIB1 also interacted with RIPK1 in overexpression experiments using HEK293T cells (not shown here). However, RIPK1 was less efficiently ubiquitinated by MIB1 than by MIB2 (Feltham R et al. 2018). Upon TNF stimulation, recruited MIB2 conjugates different types of polyUb chains to RIPK1 targeting multiple lysine (K) residues (Feltham R et al. 2018). MIB2-mediated ubiquitination of K377 is thought to suppress auto-phosphorylation of RIPK1 at S166. Auto-phosphorylated RIPK1 provides a platform to form downstream death-inducing signalling complexes-IIa and IIb, causing apoptosis or necroptosis respectively (Laurien L et al. 2020; Chen X et al. 2022). MIB2-mediated ubiquitination of K604 and K634 within the death-domain (DD) of RIPK1 is predicted to affect both DD-mediated homotypic as well as heterotypic interactions of RIPK1 (Feltham R et al. 2018). MIB2 deficiency enhanced TNF-induced phosphorylation of RIPK1 at S166 in HeLa cells (Nakabayashi O et al. 2021). Depletion of MIB2 sensitized 786-0 cells to TNF-Induced and RIPK1-dependent cell death (Feltham R et al. 2018). Further, MIB2 deficiency had no effect on TNF-α-induced NF-kappa-B signaling pathway in human colorectal carcinoma HCT116 cells, HeLa cells (Nakabayashi O et al. 2021), MDA-MB-231, 786-0 and HEK293T cells (Feltham R et al. 2018) suggesting that the E3 Ub ligase activity of MIB2 protects cells from TNF-induced cell death without affecting the NF-kappa-B-mediated signaling.
Besides RIPK1, MIB2 was found to interact with other components downstream of the TNFR1 signaling complex. MIB2-mediated K48-linked ubiquitination of CYLD targets CYLD for proteasomal degradation thus preventing CYLD-mediated deubiquitination of RIPK1 and RIPK1-dependent cell death (Uematsu A et al. 2019). In addition, MIB2 binds cellular FLICE-like inhibitory protein long (FLIP(L) encoded by the CFLAR gene) in a RIPK1-independent manner (Nakabayashi O et al. 2021). As a homolog of caspase-8 (CASP8), CFLAR controls the pro-apoptotic function of CASP8 within the complex-IIa, TRADD:FADD:TRAF2:RIPK1:CASP8. The MIB2:CFLAR interaction increased stability of CFLAR (FLIP(L)) thereby attenuating TNF-α–induced apoptosis (Nakabayashi O et al. 2021). Thus, MIB2 is thought to suppress both RIPK1 kinase activity-dependent and -independent cell death, through ubiquitination of RIPK1 and cFLIPL, respectively (Nakabayashi O et al. 2021). Together, these data suggest that the E3 ligase activity of MIB2 suppresses the TNF-induced cell death by attaching polyUb chains to RIPK1, CFLAR and CYLD (Feltham R et al. 2018; Uematsu A et al. 2019; Nakabayashi O et al. 2021).
This Reactome event describes MIB2 binding to RIPK1 within the TNF-α:TNFR1:TRADD:RIPK1:TRAF2 complex.
MIB2 [cytosol] + TNF-α:TNFR1:TRADD:RIPK1:TRAF2 [plasma membrane] + Ub:UBE2D1 [cytosol] -> TNF-α:TNFR1:TRADD:RIPK1:TRAF2:MIB2:Ub:UBE2D1 [plasma membrane]
Where:
  TNF-α:TNFR1:TRADD:RIPK1:TRAF2 = complex of TNF-α trimer:TNFR1 trimer, 3 TRAF2, RIPK1, 3 TRADD
  TNF-α trimer:TNFR1 trimer = any of TNF-α:TNFR1, soluble TNF-α:TNFR1
  TNF-α:TNFR1 = complex of TNF(1-233) trimer, 3 TNFRSF1A(30-45)
  TNF(1-233) trimer = complex of 3 TNF-a
  soluble TNF-α:TNFR1 = complex of TNF-α trimer, soluble form, 3 TNFRSF1A(30-45)
  TNF-α trimer, soluble form = complex of 3 TNF(77-233)
  Ub:UBE2D1 = complex of Ub-C85-UBE2D1, ubiquitin
  TNF-α:TNFR1:TRADD:RIPK1:TRAF2:MIB2:Ub:UBE2D1 = complex of MIB2, TNF-α:TNFR1:TRADD:RIPK1:TRAF2, Ub:UBE2D1
Evidence (PubMed): 22017428, 12887920, 26111062, 31366726, 27285058, 33469115, 29642005, 25747658, 29891719, 35256774, 30467385, 32269263
Leads to: step 16

16. MIB2 ubiquitinates RIPK1 at K377, K604, K634
Ligation of TNF-α to TNF receptor 1 (TNFR1) results in the sequential formation of several signaling complexes (Walczak H 2011). The rapidly forming complex-I (TNFR1 signaling complex) is assembled at the receptor’s cytoplasmic tail and consists of TNFR1, TRADD (TNFR1-associated death domain), TRAF2 (TNF receptor associated factor-2), RIPK1 (receptor-interacting serine/threonine protein kinase 1), and E3 ubiquitin (Ub) ligases BIRC2, BIRC3 (cIAP1/2, cellular inhibitor of apoptosis) and LUBAC (linear ubiquitin chain assembly complex) (Micheau O and Tschopp J 2003; Yuan J et al. 2019). Within this complex, RIPK1 and other proteins are rapidly conjugated with Ub chains by various E3 ligases (Walczak H 2011). The ubiquitination status of RIPK1 determines cell fate downstream of the TNFR1 signaling complex. The conjugation of K63-linked Ub chains by BIRC2/3 or Met1-linked Ub chains by LUBAC, have been shown to promote RIPK1-dependent pro-survival NF-kappa-B signaling while inhibiting RIPK1-mediated apoptosis and necroptosis (Micheau O and Tschopp J 2003; Yuan J et al. 2019). Deubiquitinating enzymes, such as Ub carboxyl-terminal hydrolase CYLD, remove Ub chains from RIPK1 leading to the formation of the cytosolic complex IIa, TRADD:TRAF2:RIPK1:FADD:caspase-8 (CASP8), which activates apoptosis. In addition, RIPK1 also interacts with RIPK3 and MLKL to form the cytosolic complex IIb, which activates necroptosis (Micheau O and Tschopp J 2003; Yuan J et al. 2019). In these cell death-inducing complexes, RIPK1 activity is also regulated by ubiquitination (Amin P et al. 2018; de Almagro M et al. 2015). Besides, a RING-type E3 Ub ligase mind bomb-2 (MIB2) is also recruited to the TNFR1 signaling complex-I, where it conjugates inhibitory Ub chains to RIPK1 (Feltham R et al. 2018; Nakabayashi O et al. 2021). Studies in TNF-α-stimulated epithelial cells including human breast carcinoma MDA-MB-231, fibrosarcoma HT1080, and renal adenocarcinoma 786-0 cell lines showed that endogenous MIB2 is recruited to the TNFR1 complex in a time-dependent manner, peaking at 15 min (Feltham R et al 2018). Similar results were obtained in HeLa cells (Nakabayashi O et al. 2021). RIPK1 is thought to mediate the recruitment of MIB2 to the TNFR1 complex (Feltham R et al. 2018). Upon TNF stimulation, recruited MIB2 conjugates different types of polyUb chains to RIPK1 targeting multiple lysine (K) residues (Feltham R et al. 2018). MIB2-mediated ubiquitination of K377 is thought to suppress auto-phosphorylation of RIPK1 at S166. Autophosphorylated RIPK1 provides a platform to form downstream death-inducing signaling complexes-IIa and IIb, causing apoptosis or necroptosis respectively (Laurien L et al. 2020; Chen X et al. 2022). Ubiquitination of RIPK1 at K377 is also mediated by BIRC2/3. Further, MIB2-mediated ubiquitination of K604 and K634 within the death-domain (DD) of RIPK1 is predicted to affect both DD-mediated homotypic as well as heterotypic interactions of RIPK1 (Feltham R et al. 2018). MIB2 deficiency enhanced TNF-induced phosphorylation of RIPK1 at S166 in HeLa cells (Nakabayashi O et al. 2021). Depletion of MIB2 sensitized 786-0 cells to TNF-Induced and RIPK1-dependent cell death (Feltham R et al. 2018). Further, MIB2 deficiency had no effect on TNFα-induced NF-kappa-B signaling pathway in human colorectal carcinoma HCT116 cells, HeLa cells (Nakabayashi O et al. 2021), MDA-MB-231, 786-0 and HEK293T cells (Feltham R et al. 2018) suggesting that the E3 Ub ligase activity of MIB2 protects cells from TNF-induced cell death without affecting the NF-kappa-B-mediated signaling.
Besides RIPK1, MIB2 was found to interact with other components downstream of the TNFR1 signaling complex. MIB2-mediated K48-linked ubiquitination of CYLD targets CYLD for proteasomal degradation thus preventing CYLD-mediated deubiquitination of RIPK1 and RIPK1-dependent cell death (Uematsu A et al. 2019). In addition, MIB2 binds cellular FLICE-like inhibitory protein long (FLIP(L) encoded by the CFLAR gene) in a RIPK1-independent manner (Nakabayashi O et al. 2021). As a homolog of caspase-8 (CASP8), CFLAR controls the pro-apoptotic function of CASP8 within the complex-IIa, TRADD:FADD:TRAF2:RIPK1:CASP8. The MIB2:CFLAR interaction increased stability of CFLAR (FLIP(L)) thereby attenuating TNF-α–induced apoptosis (Nakabayashi O et al. 2021). Thus, MIB2 is thought to suppress both RIPK1 kinase activity-dependent and -independent cell death, through ubiquitination of RIPK1 and FLIP(L), respectively (Nakabayashi O et al. 2021). Together, these data suggest that the E3 ligase activity of MIB2 suppresses the TNF-induced cell death by attaching polyUb chains to RIPK1, CFLAR and CYLD (Feltham R et al. 2018; Uematsu A et al. 2019; Nakabayashi O et al. 2021).
This Reactome event describes MIB2-mediated polyubiquitination of RIPK1 at K377, K604 and K634 within the TNFα:TNFR1:TRADD:RIPK1:TRAF2 complex.
TNF-α:TNFR1:TRADD:RIPK1:TRAF2:MIB2:Ub:UBE2D1 [plasma membrane] -> TNF-α:TNFR1:TRADD:polyUb-RIPK1:TRAF2:MIB2 [plasma membrane] + Ub-C85-UBE2D1 [cytosol]
Catalyst: TNF-α:TNFR1:TRADD:RIPK1:TRAF2:MIB2:Ub:UBE2D1 [plasma membrane], ubiquitin-protein transferase activity (active unit: MIB2) (EC 6.3.2.19)
Where:
  TNF-α:TNFR1:TRADD:polyUb-RIPK1:TRAF2:MIB2 = complex of TNF-α trimer:TNFR1 trimer, 3 TRAF2, MIB2, polyUb-K377,K604,K634-RIPK1, 3 TRADD
  polyUb-K377,K604,K634-RIPK1: with ubiquitinylated lysine at 377, ubiquitinylated lysine at 604, ubiquitinylated lysine at 634
Evidence (PubMed): 22017428, 12887920, 26111062, 31366726, 33469115, 29642005, 29891719, 35256774, 30467385, 32269263

17. FLIP(L) and procaspase-8 form heterodimer in TNF signaling
Following recruitment to the death-inducing signaling complex (DISC) and called complex II in the TNFR1 signalling pathway, cellular FLICE-like inhibitory protein (cFLIP) forms a heterodimer with procaspase-8. The presence of cFLIP in complex II determines if and how cells die. cFLIP is encoded by the CFLAR gene and is expressed in two major isoforms cFLIP long (FLIP(L)) and cFLIP short (FLIP(S)). While both FLIP(L) and FLIP(S) form heterodimers with procaspase-8, they differentially control caspase-8 activation. FLIP(L) interacts with procaspase-8 through both death effector domain (DED) and caspase-like domain (CLD). The procaspase-8 catalytic domain prefers heterodimerization with the CLD of FLIP(L) over homodimerization with catalytic domains of other procaspase-8 molecules (Boatright KM et al. 2004; Yu JW et al. 2009). Heterodimerization to FLIP(L) rearranges the catalytic site of procaspase-8, producing a conformation that renders the heterodimer highly active even in the absence of proteolytic processing of either caspase-8 or cFLIPL (Micheau O et al. 2002; Yu JW et al. 2009; reviewed in Tummers B & Green DR 2017). In addition, FLIP(L) can also regulate TNFR1 signaling via interaction with the DED of FADD (Majkut J et al. 2014). However, other studies showed that FLIP(L) is only weakly able to bind FADD (Hughes MA et al. 2016; Fu TM et al. 2016; Schleich K et al. 2016). The regulatory function of FLIP(L) has been found to differ depending on its expression levels. FLIP(L) was shown to inhibit death receptor (DR)-mediated apoptosis only when expressed at high levels, while low cell levels of FLIP(L) enhanced DR signaling to apoptosis (Boatright KM et al. 2004; Okano H et al. 2003; Yerbes R et al. 2011; Hughes MA et al. 2016). The FLIP(S) protein lacks CLD and contains only two tandem DEDs and a short C-terminal tail. FLIP(S) blocks DISC-dependent procaspase-8 activation. The expression levels of cFLIP proteins were shown to be regulated by NFkappaB signaling pathway (Micheau O et a. 2001; Kreuz S et al 2001).
CFLAR(1-480) + TRADD:TRAF2:RIPK1:FADD + CASP8(1-479) -> TRADD:TRAF2:RIP1:FADD:procaspase-8:FLIP(L)
Takes place in: cytosol
Inhibitors (-): K63polyUb-CFLAR(1-480)
Where:
  TRADD:TRAF2:RIPK1:FADD = complex of TRAF2:TRADD:RIPK1, 2 FADD
  TRAF2:TRADD:RIPK1 = complex of 3 TRAF2, RIPK1, 3 TRADD
  TRADD:TRAF2:RIP1:FADD:procaspase-8:FLIP(L) = complex of CFLAR(1-480), TRADD:TRAF2:RIPK1:FADD, CASP8(1-479)
  K63polyUb-CFLAR(1-480): with ubiquitinylated lysine at 460, ubiquitinylated lysine at 462, ubiquitinylated lysine at 473, ubiquitinylated lysine at 474
Evidence (PubMed): 18838202, 11463813, 12887920, 12861043, 20951169, 20218968, 11359904, 28462525, 26990987, 12620240, 18256533, 26494467, 27746017, 19416807, 15209560, 24577104
Follows, from another pathway: TRADD:TRAF2:RIP1 binds FADD (in TNFR1-induced proapoptotic signaling)
Leads to: step 18
Leads on, in another pathway, to: Caspase-8 and FLIP(L) processing at DISC (in Regulation by c-FLIP)

18. Caspase-8 and FLIP(L) processing at TNFR signaling complex
The balance between caspase-dependent apoptosis and RIPK-dependent necroptosis was found to depend on the levels of FADD-like interleukin-1 beta converting enzyme (FLICE)-inhibitory protein isoforms (cFLIP, encoded by the CFLAR gene) (reviewed in Tummers B & Green DR 2017). cFLIP exists in two main isoforms: long FLIP(L) and short FLIP(S) forms. Both FLIP(L) and FLIP(S) dimerize with procaspase-8 at the death‑inducing signaling complex (DISC) such as TRADD:TRAF2:RIPK1: FADD:CASP8:FLIP(L), however they differentially regulate CASP8 activation (Pop C et al. 2011; Oberst A et al. 2011; Hughes MA et al. 2009, 2016). The heterodimers of FLIP(L):CASP8 inhibit CASP8 activity limiting the cleavage of CASP3/7 but allowing the cleavage of RIPK1 to cause the dissociation of the TRADD:TRAF2:RIPK1:FADD:CASP8 complex, thereby inhibiting both apoptosis and necroptosis (Pop C et al. 2011; Oberst A et al. 2011; Hughes MA et al. 2009; Lalaoui N et al 2020). Processing of FLIP(L) also occurs at the DISC and depends on CASP8 activity (zymogen and mature form). Upon activation FLIP(L) is cleaved to generate N‑terminal FLIP(p43) and C‑terminal FLIP(p12) (Irmler M et al. 1997; Chang DW et al. 2002; Yu JW et al. 2009; Pop C et al. 2011). FLIP(S) is a truncated version of procaspase‑8 containing tandem DEDs only. FLIP(S) acts purely as an antagonist of CASP8 activity inhibiting apoptosis. FLIP(S) has also been proposed to induce necroptosis in conditions when RIPK1 is deubiquitylated and when FLIP(L) is absent (Feoktistova M et al. 2011). Important to note that the latest statement has been shown in the context of the TLR3 signalling pathway.
TRADD:TRAF2:RIP1:FADD:procaspase-8:FLIP(L) [cytosol] -> CFLAR(377-480) [cytosol] + TRADD:TRAF2:RIPK1:FADD:p43/p41CASP8:p43 FLIP(L) [plasma membrane]
Where:
  TRADD:TRAF2:RIPK1:FADD:p43/p41CASP8:p43 FLIP(L) = complex of CASP8(1-374), TRADD:TRAF2:RIPK1:FADD, CFLAR(1-376)
Evidence (PubMed): 28462525, 21368763, 19683492, 26990987, 15024054, 19278658, 21737330, 21235526, 10837247, 19416807, 9217161, 31827281, 12110583
Leads to: step 19

19. RIPK1 is cleaved by CASP8:FLIP(L)
Receptor-interacting serine/threonine-protein kinase 1 (RIPK1) can be a part of cell death and survival signaling complexes. Whether RIPK1 functions in apoptosis, necroptosis or NFkB signaling is dependent on autocrine/paracrine signals, on the cellular context and tightly regulated by posttranslational modifications of RIP1 itself. Following ligation of TNFR1, RIPK1 is recruited to the TNFR1:TRADD:TRAF2 complex where it is ubiquitinated by BIRC2/3 (also known as inhibitor of apoptosis proteins cIAP1/2) and LUBAC. Polyubiquitination of RIPK1 is required for recruitment of signaling molecules/complexes such as the IKK complex and TAK1 complex. IKKs and TAK1 phosphorylate RIPK1 to limit its cytotoxic activity and activate NFkappaB and MAPK pathways, resulting in expression of both pro-inflammatory cytokines and pro-survival genes including FADD-like interleukin-1 beta converting enzyme (FLICE)-inhibitory protein (cFLIP, encoded by the CFLAR gene) (Ea CK et al. 2006). Conversely, deubiquitination of RIPK1, mediated by BIRC2/3 (cIAP) inhibition or the deubiquitylases A20 or CYLD, switches the pro-survival function of RIPK1 to caspase-mediated pro-apoptotic signaling (Fujikura D et al. 2012; Moquin DM et al. 2013). The TRADD:TRAF2:RIPK1 complex detaches from TNFR1 and recruits FADD and procaspase-8 (CASP8). CASP8 in human and rodent cells facilitates the cleavage of kinases RIPK1 and RIPK3 and prevents RIPK1/RIPK3-dependent necroptosis (Lin Y et al. 1999; Hopkins-Donaldson S et al. 2000; Meng H et al. 2018; Newton K et al. 2019; Zhang X et al. 2019; Tao P et al. 2020; Lalaoui N et al. 2020). The balance between caspase-dependent apoptosis and RIPK-dependent necroptosis was found to depend on the levels of CASP8 and cFLIP (CFLAR) (reviewed in Tummers B & Green DR 2017). In the presence of cFLIP, both CASP8 and FLIP are recruited to the TRADD:TRAF2:RIPK1:FADD complex. cFLIP exists in two main isoforms: long FLIP(L) and short FLIP(S) forms. The heterodimers of FLIP(L):CASP8 inhibit CASP8 activity limiting the cleavage of CASP3/7 but allowing the cleavage of RIPK1 to cause the dissociation of the TRADD:TRAF2:RIPK1:FADD:CASP8 complex, thereby inhibiting both apoptosis and necroptosis (Pop C et al. 2011; Oberst A et al. 2011; Hughes MA et al. 2009; Lalaoui N et al 2020). FLIP(S) has also been proposed to induce necroptosis in conditions when RIPK1 is deubiquitylated and when FLIP(L) is absent (Feoktistova M et al. 2011). Note that the latest statement has been proven in the context of the TLR3 signalling pathway.
TRADD:TRAF2:RIPK1:FADD:p43/p41CASP8:p43 FLIP(L) [plasma membrane] -> TRADD:TRAF2:RIPK1(325-671):FADD:p43/p41CASP8:p43 FLIP(L) [cytosol] + RIPK1(1-324) [cytosol]
Catalyst: TRADD:TRAF2:RIPK1:FADD:p43/p41CASP8:p43 FLIP(L) [plasma membrane], cysteine-type endopeptidase activity (active unit: CASP8(1-374)) (EC 3.4.22.-)
Where:
  TRADD:TRAF2:RIPK1(325-671):FADD:p43/p41CASP8:p43 FLIP(L) = complex of CASP8(1-374), TRAF2:TRADD:RIPK1(325-671):FADD, CFLAR(1-376)
  TRAF2:TRADD:RIPK1(325-671):FADD = complex of 3 TRAF2, RIPK1(325-671), 3 TRADD, 2 FADD
Evidence (PubMed): 31511692, 24098568, 29440439, 30867408, 22297296, 16603398, 21368763, 28462525, 10521396, 19683492, 21368762, 21235526, 31827280, 19416807, 10969767, 31827281

20. LUBAC ubiquitinates RIPK1 at K627
Ligation of TNF-α to TNF receptor 1 (TNFR1) induces the formation of the TNFR1 signaling complex composed of TNFR1, TRADD (TNFR1-associated death domain), TRAF2 (TNF receptor associated factor-2), RIPK1 (receptor-interacting serin/threonine protein kinase 1), and E3 ubiquitin ligases BIRC2, BIRC3 (cIAP1/2, cellular inhibitor of apoptosis) and LUBAC (linear ubiquitin chain assembly complex) (Micheau O and Tschopp J 2003). The conjugation of K63-linked ubiquitin (Ub) chains by BIRC2/3 to RIPK1 allows further recruitment and activation of the TAK1 (also known as MAP3K7) complex and IκB kinase (IKK) complex which in turn drives activation of NF-kappa-B (Ea CK et al. 2006; Haas et al. 2009). The catalytic activity of LUBAC, composed of HOIL-1L, HOIP, and SHARPIN, specifically generates Met1-linked (also known as linear) polyUb chains (Kirisako T et al. 2006; Walczak H et al. 2012; Rittinger K & Ikeda F 2017; Fuseya Y & Iwai K 2021). UBE2L3 functions as E2-conjugating enzyme for LUBAC (Lewis MJ et al. 2015; Fu B et al. 2014). LUBAC was shown to catalyze Met1-linked ubiquitination of RIPK1 at K627 upon co-expression of Flag-RIPK1 with Myc-tagged components of LUBAC (HOIP, HOIL1, and SHARPIN) in human embryonic kidney 293T (HEK293T) cells (Tu H et al. 2021). Linear ubiquitination of mouse Ripk1 on K612 (K627 in human) inhibited TNF-α–induced apoptosis and necroptosis in mouse embryonic fibroblast (MEF) cells. Mutagenesis analysis further confirmed the importance of the K627 (K612 in mouse) ubiquitination site of RIPK1 in the TNFR1 signaling pathway (Li X et al. 2020). Further, LUBAC is known to ubiquitinate IKBKG (NEMO), a regulatory component of the IKK complex. LUBAC-mediated IKBKG ubiquitination enhanced IKBKG interaction with the TNFR1 signaling complex and stabilized this protein complex to promote activation of NF-kappa-B (Haas TL et al. 2009). Importantly, deletion of the LUBAC component SHARPIN in mice or mutation of HOIL-1 in humans, lead to hyperinflammatory phenotypes, indicating key roles of LUBAC and linear Ub chains in the response to infection and inflammation (Gerlach B et al. 2011; Ikeda F et al. 2011; Tokunaga F et al. 2011; Boisson B et al. 2012). The data suggest that LUBAC-mediated linear ubiquitylation of RIPK1 limits TNF-α–induced cell death.
This Reactome event describes LUBAC-mediated Met1-linked polyubiquitination (M1polyUb) of RIPK1 at K627 within the TNFR1 signaling complex.
Ub:UBE2L3 [cytosol] + TNF:TNFR1:TRADD:TRAF2:BIRC2/3:K63polyUB-RIP1:LUBAC [plasma membrane] -> TNF-alpha:TNFR1:TRADD:K63,M1polyUb-RIPK1:BIRC2,3,4:LUBAC [plasma membrane] + Ub-C86-UBE2L3 [cytosol]
Catalyst: TNF:TNFR1:TRADD:TRAF2:BIRC2/3:K63polyUB-RIP1:LUBAC [plasma membrane], ubiquitin-protein transferase activity (active unit: LUBAC) (EC 6.3.2.19)
Where:
  Ub:UBE2L3 = complex of Ub-C86-UBE2L3, ubiquitin
  Ub-C86-UBE2L3: with S-(glycyl)-L-cysteine (Cys-Gly) at 86
  TNF:TNFR1:TRADD:TRAF2:BIRC2/3:K63polyUB-RIP1:LUBAC = complex of TNF-α:TNFR1:TRADD:K63polyUb-RIPK1:BIRC2,3,4, LUBAC
  TNF-α:TNFR1:TRADD:K63polyUb-RIPK1:BIRC2,3,4 = complex of TNF-α trimer:TNFR1 trimer, 3 TRAF2, K63polyUb-RIPK1, 3 TRADD, BIRC2,3,4
  K63polyUb-RIPK1: with ubiquitinylated lysine at 377
  BIRC2,3,4 = any of BIRC2, BIRC3, XIAP
  LUBAC = complex of RBCK1, RNF31, SHARPIN
  TNF-alpha:TNFR1:TRADD:K63,M1polyUb-RIPK1:BIRC2,3,4:LUBAC = complex of TNF-α trimer:TNFR1 trimer, 3 TRAF2, K63,M1polyUb-RIPK1, LUBAC, 3 TRADD, BIRC2,3,4
  K63,M1polyUb-RIPK1: with ubiquitinylated lysine at 377, ubiquitinylated lysine at 627
Evidence (PubMed): 21455181, 22420778, 12887920, 28446710, 34685685, 23104095, 16603398, 34162724, 17006537, 21455180, 33311474, 20005846, 24060851, 21455173, 25640675
Follows, from another pathway: TNF:TNFR1:TRADD:TRAF2:RIPK1 binds LUBAC (in TNFR1-induced NF-kappa-B signaling pathway)
Leads to: step 21

21. OPTN binds polyUb-RIPK1 within the TNFR1 complex
Optineurin (OPTN, also called FIP2 and NRP), is a multifunctional adaptor protein that contains several domains including two coiled-coil domains, a leucine zipper (LZ) domain, an LC3-interacting region (LIR), a ubiquitin-binding domain (UBD), and a zinc finger (ZF) domain. OPTN has been implicated in regulating various signaling pathways including NF-kappa-B activation, TBK1-mediated type I interferon production, programmed cell death, and autophagy (reviewed in Markovinovic A et al. 2017; Slowicka K & van Loo G 2018; Toth RP & Atkin JD 2018). OPTN has been identified as a negative regulator of the tumor necrosis factor α (TNF- α)-induced signaling pathway that targets several downstream components including receptor-interacting serine/threonine protein kinase 1 (RIPK1), caspase 8 (CASP8) and ubiquitin (Ub) carboxyl-terminal hydrolase CYLD (Zhu G et al. 2007; Nagabhushana A et al. 2011; Nakazawa S et al. 2016). TNF-α binding to TNF receptor 1 (TNFR1) results in the sequential formation of several signaling complexes that trigger inflammatory responses and cell survival or cell death (Walczak H 2011; Ofengeim D & Yuan J 2013). The rapidly forming complex-I (TNFR1 signaling complex) is assembled at the receptor’s cytoplasmic tail. The components of this complex, including RIPK1, are rapidly conjugated with Ub chains by various E3 ligases (Micheau O and Tschopp J 2003; Yuan J et al. 2019). The ubiquitination status (K63-, M1-linked or Ub-free) of RIPK1 determines cell fate downstream of the TNFR1 signaling complex. OPTN has been shown to associate with TNFR1 and RIPK1 by coimmunoprecipitation in a TNF-α-stimulated mouse embryonic fibroblasts (MEF) (Zhu G et al. 2007) and human epithelial carcinoma KB cell line (a subclone of HeLa cells) (Klingseisen L et al. 2012) suggesting that OPTN is recruited to the TNFR1 complex. In OPTN-deficient HeLa cells, IP assays show enhanced association of TNFR1 with ubiquitinated RIPK1 and two subunits of linear ubiquitin chain assembly complex (LUBAC), HOIL-1L and SHARPIN Nakazawa S et al. 2016). In contrast, overexpression of OPTN suppresses these associations within the TNFR1 signaling complex suggesting that OPTN binding downregulates the TNFR1 complex activity (Nakazawa S et al. 2016). Further, endogenous OPTN immunoprecipitates with polyubiquitinated RIPK1 in TNF-α-stimulated HeLa cells (Zhu G et al. 2007; Nakazawa S et al. 2016) and with anti-linear Ub antibody in TNF-α-stimulated HEK293T cells (Nakazawa S et al. 2016). In vitro pull-down assays show that maltose-binding protein (MBP)-fused OPTN (Nakazawa S et al. 2016) or glutathione S-transferase (GST)-fused OPTN (Gleason CE et al. 2011) can be copurified with M1- and K63-linked polyubiquitin, but not K48-linked polyubiquitin. Structural studies further confirm that OPTN functions through its ability to bind polyubiquitinated proteins showing that the UBD of OPTN preferentially recognizes linear M1-linked Ub chains (Nakazawa S et al. 2016; Li F et al. 2018). A surface plasmon resonance (SPR) analysis has revealed that OPTN binds to M1-linked Ub with the micromolar affinity (Nakazawa S et al. 2016). These findings suggest that the Ub-binding activity of OPTN downregulates the TNF-α-induced signaling pathway by targeting RIPK1 function within the TNFR1 signaling complex (Zhu G et al. 2007; Nakazawa S et al. 2016). However, the precise role of OPTN downstream of TNFR1 remains unclear. TNF-α was found to induce OPTN expression in an NF-kappa-B-dependent manner in human lung adenocarcinoma A549 cells and HeLa cells (Sudhakar C et al. 2009). OPTN was shown to suppress activation of NF-kappa-B in TNF-α-stimulated HeLa cells (Sudhakar C et al. 2009; Nakazawa S et al. 2016) and human embryonic kidney 293T (HEK293T) cells (Munitic I et al. 2013). In addition, increased NF-kappa-B activity has been observed in OPTN-deficient mouse microglial BV2 cells, neuroblastoma Neuro2a cells and hybrid NSC-34 cells produced by fusing neuroblastoma and spinal-cord motor neurons (Akizuki M et al. 2013; Maruyama H et al. 2010; Cao LL et al. 2021). Further, the UBD-disrupting mutant OPTN D474N as well as amyotrophic lateral sclerosis (ALS)-associated mutation OPTN E478G, prevent binding of OPTN to polyUb (Gleason CE et al. 2011; Nakazawa S et al. 2016) and fail to suppress TNF-alpha-mediated NF-kappa-B activation in human and mouse cells (Zhu G et al. 2007; Sudhakar C et al. 2009; Maruyama H et al. 2010; Nakazawa S et al. 2016). Elevated expression of RIPK1 and downregulated expression of OPTN has been detected in the brains of Alzheimer's disease (AD) patients and the APP/PS1 mouse model of AD (Cao LL et al. 2021). Intracerebroventricular injection of adeno-associated virus (AAV) vector encoding OPTN to APP/PS1 mice reduces neuroinflammation in microglial cells and astrocytes via RIPK-dependent NF-kappa-B pathways (Cao LL et al. 2021). Although OPTN is believed to downregulate TNF-induced inflammation, in ex vivo studies in various primary cells, including bone marrow-derived macrophages, microglia and MEFs isolated from OPTN-deficient or OPTN-insufficient mice (carrying point mutation D477N or C-terminal truncation, which cannot bind polyubiquitin), OPTN had no effect on NF-kappa-B signaling, suggesting that the mechanism of OPTN-mediated regulation is indirect and/or depends on the NF-kappa-B-mediated upregulation of OPTN expression (Sudhakar C et al. 2009; Gleason CE et al. 2011; Munitic I et al. 2013; Slowicka K et al. 2016; Markovinovic A et al. 2018; reviewed in Slowicka K & van Loo G 2018; Prescott JA et al. 2021). Further, ectopic overexpression of OPTN results in decreased protein levels of RIPK1 without affecting the mRNA levels of RIPK1 in BV2 cells, suggesting that OPTN may regulate RIPK1 activity by enhancing RIPK1 degradation (Cao LL et al. 2021). Moreover, OPTN-deficient mice developed neuropathology resembling one aspect of ALS namely dysmyelination, and this neuropathy was associated with RIPK1-dependent induction of necroptosis in the spinal cord and was linked to decreased K48-ubiquitination and turnover of RIPK1 (Ito Y et al 2016). However, dysmyelination was not confirmed in a follow-up study (Dermentzaki G et al. 2019), which showed that unmanipulated Optn-deficient mice had no phenotype and that OPTN-deficiency had an effect on RIPK1 in vitro but not in vivo. The same study did not find any significant changes in RIPK1 levels in motor cortex samples from patients with ALS (Dermentzaki et al. 2019). Further research is needed to clarify the role of RIPK1-induced necroptosis in the pathogenesis of ALS (Ito Y et al 2016; Dermentzaki et al. 2019). Moreover, as an autophagy receptor, OPTN binds polyubiquitinated cargos through its UBD and delivers them to autophagosomes via LIR-mediated interaction with microtubule-associated protein 1A/1B (MAP1LC3 or LC3), a key initiator of autophagy. The autophagy receptor function of OPTN is enhanced by TANK-binding kinase 1 (TBK1)-mediated phosphorylation of OPTN (Li F et al. 2018). The N-terminal coiled-coil domain of OPTN directly interacts with the C-terminal domain of TBK1 to form a stable complex (Li F et al. 2018). Both OPTN and TBK1 have been shown to associate with the components of the TNFR1 signaling complex in the M1 (or K63)-linked polyUb-dependent manner to alter RIPK1 function (Zhu G et al. 2007; Nakazawa S et al. 2016; Lafont E et al. 2018; Xu D et al. 2018; Taft J et al. 2021). Notably, TBK1-mediated phosphorylation of OPTN on S473 has been shown to broaden the binding specificity of OPTN to other polyubiquitin chains including K48-linked polyUb (Li F et al. 2018). Similar to OPTN, TBK1 deficiency, which is embryonically lethal (Bonnard M et al. 2000), results in the TNF-α-stimulated hyperactivation of RIPK1 kinase activity leading to necroptosis in vitro and in vivo (Xu D et al. 2018; Taft J et al. 2021). Mutations of TBK1 that cannot bind OPTN have been linked to ALS and a related neurodegenerative diasease, frontotemporal dementia (FTD) (Freischmidt A et al. 2015; Cirulli ET et al. 2015). Further, TBK1 deficiency shows limited effect on TNF-induced gene expression in human A549 and mouse embryonic fibroblasts (MEF) (Lafont E et al. 2018). Thus, OPTN may participate in the crosstalk between TNF-α-induced cell death signaling and cytoprotective autophagy by targeting RIPK1-containing complexes for autophagic degradation. Besides RIPK1, OPTN may control the TNF-α-induced signaling by binding CYLD (Nagabhushana A et al. 2011) and pro-CASP8 (Nakazawa S et al. 2016). In addition, the OPTN:TBK1 axis regulates host immune responses downstream of pattern-recognition receptors (PRR) such as Toll-like receptor 3 (TLR3) or retinoic-acid-inducible protein 1 (RIG-I, also known as DDX58) (Meena NP et al. 2016; Pourcelot M et al. 2016; Markovinovic A et al. 2018; O’Loughlin T et al. 2020). OPTN has been shown to translocate to Golgi-proximal foci in human retinal pigment epithelium (RPE) cells in response to TLR3 ligand (poly(I:C)) and DDX58 ligand (pppRNA) (O’Loughlin T et al. 2020). OPTN-interacting proteins, including TBK1, CYLD and components of the LUBAC complex, have been identified in these foci, suggesting that OPTN inhibits the PRR-mediated innate immune response through sequestering key components of NF-kappa-B and TBK1:IRF3 signaling pathways in the perinuclear compartment (O’Loughlin T et al. 2020).
This Reactome event shows OPTN association with ubiquitinated RIPK1 within the TNFR1 signaling complex.
TNF:TNFR1:TRADD:TRAF2:BIRC2/3:polyUb-RIPK1:LUBAC [plasma membrane] + OPTN [cytosol] -> OPTN:polyUb-RIPK1:TNFR1 complex [plasma membrane]
Where:
  TNF:TNFR1:TRADD:TRAF2:BIRC2/3:polyUb-RIPK1:LUBAC = any of TNF-alpha:TNFR1:TRADD:K63,M1polyUb-RIPK1:BIRC2,3,4:LUBAC, TNF:TNFR1:TRADD:TRAF2:BIRC2/3:K63polyUB-RIP1:LUBAC, TNF-alpha:TNFR1:TRADD:K63,M1polyUb-RIPK1:BIRC2,3,4:LUBAC:SPATA2:CYLD
  TNF-alpha:TNFR1:TRADD:K63,M1polyUb-RIPK1:BIRC2,3,4:LUBAC:SPATA2:CYLD = complex of TNF-α trimer:TNFR1 trimer, 3 TRAF2, CYLD:SPATA2:LUBAC, K63,M1polyUb-RIPK1, 3 TRADD, BIRC2,3,4
  CYLD:SPATA2:LUBAC = complex of 2 CYLD, 2 SPATA2, 2 LUBAC
  OPTN:polyUb-RIPK1:TNFR1 complex = complex of TNF:TNFR1:TRADD:TRAF2:BIRC2/3:polyUb-RIPK1:LUBAC, OPTN
Evidence (PubMed): 27552911, 21408173, 27493188, 28456633, 30467385, 30146158, 23721573, 25700176, 34861878, 30017954, 27538435, 24244017, 20428114, 29692786, 26677802, 22017428, 34363755, 32376785, 12887920, 30420664, 27086836, 21862579, 24129419, 29394115, 19340308, 17702576, 22675546, 29875767, 30815534, 10990461, 25803835
Leads to: step 22